Phosphoinositide compartment
Hedgehog pathway, cell cycle, and primary cilium. Tenghan Zhuang, et al. Cell Death Discov. 2025;11(NA). PMC12229362, F3

Inpp5e dephosphorylates PI(4, 5)P2 to the PI4P in the primary cilium, which induces ciliary exclusion of Gpr161, a negative regulator of the Hh pathway with help of Tulp3, IFT-A, and kinesin-2. In the absence of Inpp5e, ciliary PI(4, 5)P2 levels increase, lifting the ciliary Gpr161

Possible Homo sapiens genes, matched automatically to the figure's text: INPP5E, TULP3, GPR161
